Ryanodine
Canis lupus familiaris, Comparative Toxicogenomics Database, MeSH D012433

Effects on cell and tissue processes:
- Ryanodine inhibits the reaction [Caffeine results in increased positive regulation of ryanodine-sensitive calcium-release channel activity], in Pulmonary Artery, Muscle, Smooth, Vascular, Cells, Cultured (PMID 17640951)
- Ryanodine results in decreased regulation of heart rate, in Heart Atria (PMID 20601460)
